One subsystem of  (BioModels MODEL2408040003), a genome-scale metabolic model of an unnamed organism: 23 reactions and 19 genes.

1. cystathionine b-lyase, EC 4.4.1.8
   H2O + L_Cystine -> Ammonium + Pyruvate + Thiocysteine  (cytosol)
   Genes: LdBPK_140470

2. methionyl-tRNA synthetase, mitochondrial, EC 6.1.1.10
   ATP + L_Methionine + tRNA Met -> AMP + Diphosphate + L Methionyl tRNA Met  (mitochondria)
   Genes: LdBPK_210890

3. 5'-methylthioadenosine phosphorylase, EC 2.4.2.28
   Phosphate + 5_Methylthioadenosine -> 5 Methylthio 5 deoxy D ribose 1 phosphate + Adenine  (cytosol)
   Genes: LdBPK_050830

4. 5-methylthioribose-1-phosphate isomerase, EC 5.3.1.23
   5 Methylthio 5 deoxy D ribose 1 phosphate <-> 5 Methylthio 5 deoxy D ribulose 1 phosphate  (cytosol)
   Genes: LdBPK_365160

5. 5-Methylthio-5-deoxy-D-ribulose 1-phosphate dehydratase, EC 4.2.1.109
   5 Methylthio 5 deoxy D ribulose 1 phosphate -> H2O + 2 3 diketo5 methylthio 1 phosphopentane  (cytosol)
   Genes: LdBPK_281960

6. enolase-phosphatase E-1, EC 3.1.3.77
   H2O + 2 3 diketo5 methylthio 1 phosphopentane -> Phosphate + 2 H + 1 2 dihydroxy 3 keto 5 methylthiopentene  (cytosol)
   Genes: LdBPK_366170

7. 1,2-dihydroxy-3-keto-5-methylthiopentene dioxygenase (2-keto-4-methylthiobutyrate), EC 1.13.11.54
   O2 + 1 2 dihydroxy 3 keto 5 methylthiopentene -> Formate + 2 keto 4 methylthiobutyrate  (cytosol)
   Genes: LdBPK_344230 or LdBPK_200980

8. tyrosine transaminase, EC 2.6.1.5
   2_Oxoglutarate + L_Methionine <-> L_Glutamate + 2 keto 4 methylthiobutyrate  (cytosol)
   Genes: LdBPK_350840 or LdBPK_362490

9. O-acetylhomoserine (thiol)-lyase, EC 2.5.1.48
   Hydrogen_sulfide + O Acetyl L homoserine -> Acetate + L_Homocysteine  (cytosol)
   Genes: LdBPK_353280

10. cystathionine b-synthase, EC 4.2.1.22
   L_Serine + L_Homocysteine -> H2O + L_Cystathionine  (cytosol)
   Genes: LdBPK_170300

11. cystathionine b-lyase, EC 4.4.1.8
   H2O + L_Cystathionine -> Ammonium + Pyruvate + L_Homocysteine  (cytosol)
   Genes: LdBPK_140470

12. homocysteine S-methyltransferase, EC 2.1.1.10
   S Adenosyl L methionine + L_Homocysteine -> H + S Adenosyl L homocysteine + L_Methionine  (cytosol)
   Genes: LdBPK_366570

13. adenosylhomocysteinase, EC 3.3.1.1
   H2O + S Adenosyl L homocysteine <-> L_Homocysteine + Adenosine  (cytosol)
   Genes: LdBPK_364100

14. homocysteine S-methyltransferase, EC 2.1.1.10
   S Adenosyl L methionine + L_Homocysteine -> 2 L_Methionine  (cytosol)
   Genes: LdBPK_366570

15. methionine adenosyltransferase, EC 2.5.1.6
   ATP + H2O + L_Methionine -> Phosphate + Diphosphate + S Adenosyl L methionine  (cytosol)
   Genes: LdBPK_303560

16. Adenosylmethionine decarboxylase, EC 4.1.1.50
   H + S Adenosyl L methionine -> CO2 + S_Adenosylmethioninamine  (cytosol)
   Genes: LdBPK_303150 and LdBPK_303160

17. methionine synthase, EC 2.1.1.13, 2.1.1.14
   L_Homocysteine + 5_Methyltetrahydrofolate -> 5 6 7 8 Tetrahydrofolate + H + L_Methionine  (cytosol)
   Genes: LdBPK_070240 or LdBPK_310010

18. 5-methyltetrahydropteroyltriglutamate-homocysteine S-methyltransferase, EC 2.1.1.14
   L_Homocysteine + 5 Methyltetrahydropteroyltri L glutamate -> L_Methionine + Tetrahydropteroyltri L glutamate  (cytosol)
   Genes: LdBPK_310010

19. O-succinylhomoserine lyase (H2S), EC 2.5.1.48
   Hydrogen_sulfide + O Succinyl L homoserine <-> L_Homocysteine + Succinate  (cytosol)
   Genes: LdBPK_353280

20. O-succinylhomoserine lyase (elimination), reversible, EC 2.5.1.48
   H2O + O Succinyl L homoserine <-> H + Ammonium + Succinate + 2_Oxobutanoate  (cytosol)
   Genes: LdBPK_353280

21. cystathionine gamma-lyase, EC 4.4.1.1
   H2O + L_Cystathionine <-> H + Ammonia + L_Cysteine + 2_Oxobutanoate  (cytosol)
   Genes: LdBPK_353280

22. O-succinylhomoserine lyase (L-cysteine), EC 2.5.1.48
   L_Cysteine + O Succinyl L homoserine -> H + L_Cystathionine + Succinate  (cytosol)
   Genes: LdBPK_353280

23. L-Serine hydro-lyase (adding homocysteine), EC 4.2.1.22
   H + Hydrogen_sulfide + L_Serine <-> H2O + L_Cysteine  (cytosol)
   Genes: LdBPK_170300

Subsystem: *Methionine Metabolism